Pathway figure: Deconvoluting the complexity of autophagy and Parkinson's disease for potential therapeutic purpose
Paper: Deconvoluting the complexity of autophagy and Parkinson's disease for potential therapeutic purpose. Jingjing Li, et al. Oncotarget. 2015 Dec 1;6(38):40480-40495. PMC4747347, Figure 2
Possible Homo sapiens genes, matched automatically to the figure's text: ATP13A2, PINK1, ATG12, ATG3, ATG5, ATG7, MIR595, ULK1, ULK2, ATG13, ATG10, MTOR

Caption: During aging or under pathological conditions, α-synuclein A53T can cause mitochondria damage and induce mitophagy. However, damaged mitochondria cannot be removed efficiently through mitophagy, which contributes to PD. Also, A53T impairs autophagy in SH-SY5Y cells by upregulating mTOR signaling. E46K α-synuclein impairs autophagy via JNK1-Bcl-2 but not the mTOR pathway in PC12 and HEK293 cells. LRRK2 can regulate autophagy either positively or negatively, while its molecular mechanism still remains unclear. According to a recent study, LRRK2 G2019S mutation can induce mitophagy by interacting with Bcl-2. Also, LRRK2 dysfunction may be upstream to α-synuclein. PINK1 or parkin is indispensable for the proper autophagic removal of damaged mitochondria. PINK1 accumulates specifically on damaged mitochondria. After PINK1 accumulation, PINK1 phosphorylates ubiquitin and Parkin to activate Parkin's E3 ligase activity. Once activated, Parkin facilitates the mitochondrial clearance via ubiquitylation of specific mitochondrial proteins thereby recruiting autophagic adapters, such as p62 to execute final autophagy. Mutations of PINK1 and Parkin may impede mitophagy, cause the accumulation of defective mitochondria, potentially initiate apoptotic events, and ultimately lead to neurodegeneration in PD. In addition, PINK1 can enhance autophagy by interacting with Beclin-1. DJ-1 can alter autophagy via NF-κB signaling. ATP13A2 is responsible for α-synuclein clearance via the lysosome, and a failure in this process would lead to the toxic accumulation of α-synuclein in the cytoplasm. miR-595 positively regulates ULK1 thereby inducing autophagy in SH-SY5Y cells, while miR-4487 negatively regulates ULK1 and thus inhibiting autophagy, which may provide potential strategies for PD therapy.
